dTDP-3-N,N-dimethylamino-2,3,6-trideoxy-4-keto-D-glucose
KEGG compound C21073
Also called: dTDP-3-N,N-dimethylamino-4-oxo-2,3,6-trideoxy-D-glucose; dTDP-3-N,N-dimethylamino-4-keto-2,3,6-trideoxy-D-glucose

Properties:
* Formula: C18H29N3O13P2
* Exact mass: 557.1176
* Mol weight: 557.38

Reactions:
* 2 S-Adenosyl-L-methionine + dTDP-3-amino-2,3,6-trideoxy-4-keto-D-glucose <=> 2 S-Adenosyl-L-homocysteine + dTDP-3-N,N-dimethylamino-2,3,6-trideoxy-4-keto-D-glucose (R11045, EC 2.1.1.-)
* dTDP-3-N,N-dimethylamino-2,3,6-trideoxy-4-keto-D-glucose <=> dTDP-3-N,N-dimethylamino-4-oxo-2,3,6-trideoxy-L-allose (R11046, EC 5.1.3.-)

Pathways:
* Polyketide sugar unit biosynthesis (map00523)
* Metabolic pathways (map01100)
* Biosynthesis of secondary metabolites (map01110)
* Biosynthesis of nucleotide sugars (map01250)

Modules:
* dTDP-L-megosamine biosynthesis (M00800)

Cross-references:
* PubChem: 295369335
